Operon: yfdV
Organism: Escherichia coli K-12 MG1655
Source: RegulonDB 14.5
Location: 2488023-2494402, reverse strand
Promoter sequences: the transcription start is the capital letter

Genes in order:
1. yfdX (b2375): protein YfdX
2. frc (b2374): formyl-CoA transferase
3. oxc (b2373): oxalyl-CoA decarboxylase
4. yfdV (b2372): putative transport protein YfdV
5. yfdE (b2371): acetyl-CoA:oxalate CoA-transferase

Transcription units:
- yfdE; repressed by Nac. Weak evidence.
- yfdV; activated by Nac. Weak evidence.
- oxc. Weak evidence, PMID 29468195.
- frc, from promoter frcp (sigma70), start -185 from frc, sequence cacaaatgtcgcgactctctctgattaccacgaatcaatatttatcatattcttcttttcGtcctcactacttaccatgca; activated by EvgA-phosphorylated. Unrated evidence, PMID 29468195, 12694615.
- yfdX, frc, oxc, yfdV, yfdE, from promoter yfdXp (sigma70), start -31 from yfdX, sequence ttcaaaatgaccgttgctctctgatttctcatttcatgctcacccaatatgatggcggcgTtttctaaaactgttaaagaa; activated by EvgA-phosphorylated. Weak evidence, PMID 12399493, 12694615, 23335415.
